cdc14aa (ZFIN:ZDB-GENE-040426-1214)
Organism: Danio rerio
Type: Gene Ontology causal activity model

Annotated activities:
- cdc14aa acts causally upstream of or within cilium assembly [genetic interaction: PMID 23027426]
Other statements:
- cdc14aa (located in centrosome) [direct assay: PMID 23027426]
- cdc14aa (located in spindle pole) [direct assay: PMID 23027426]
- cdc14aa (located in spindle) [direct assay: PMID 23027426]